MNXR202200: reaction in the MetaNetX namespace

Reaction: erythrostominone (MNXM1378611) [side 1] = erythrostominone (MNXM1378611) [side 2]
Mass and charge balanced. Transport between compartments.

The same reaction in each source database:
- Rhea 74987: erythrostominone(in) = erythrostominone(out)
